CRHR-PKA-ACTH signaling pathway
KEGG network element N00324, Homo sapiens
Type: Reference

## Definition
CRH -> CRHR -> GNAS -> ADCY -> cAMP -> PKA -> CREB -> ACTH

## Steps
(1) CRH activates CRHR (CRHR1, CRHR2).
(2) CRHR activates GNAS.
(3) GNAS activates ADCY (ADCY1, ADCY2, ADCY3, ADCY4, ADCY5, ADCY6, ADCY7, ADCY8, ADCY9).
(4) ADCY leads to cAMP (3', 5'-Cyclic AMP).
(5) cAMP activates PKA (PRKACA+PRKACB+PRKACG).
(6) PKA activates CREB (CREB3, CREB1, ATF2, ATF6B, CREB3L4, ATF4, CREB3L2, CREB3L3, CREB3L1, CREB5).
(7) CREB activates ACTH (POMC).

## Metabolites
  3',5'-Cyclic AMP (C00575)

## Genes
  CRH; corticotropin releasing hormone (GeneID 1392)
  CRHR1; corticotropin releasing hormone receptor 1 (GeneID 1394)
  CRHR2; corticotropin releasing hormone receptor 2 (GeneID 1395)
  GNAS; GNAS complex locus (GeneID 2778)
  ADCY1; adenylate cyclase 1 (GeneID 107)
  ADCY2; adenylate cyclase 2 (GeneID 108)
  ADCY3; adenylate cyclase 3 (GeneID 109)
  ADCY4; adenylate cyclase 4 (GeneID 196883)
  ADCY5; adenylate cyclase 5 (GeneID 111)
  ADCY6; adenylate cyclase 6 (GeneID 112)
  ADCY7; adenylate cyclase 7 (GeneID 113)
  ADCY8; adenylate cyclase 8 (GeneID 114)
  ADCY9; adenylate cyclase 9 (GeneID 115)
  PRKACA; protein kinase cAMP-activated catalytic subunit alpha (GeneID 5566)
  PRKACB; protein kinase cAMP-activated catalytic subunit beta (GeneID 5567)
  PRKACG; protein kinase cAMP-activated catalytic subunit gamma (GeneID 5568)
  CREB3; cAMP responsive element binding protein 3 (GeneID 10488)
  CREB1; cAMP responsive element binding protein 1 (GeneID 1385)
  ATF2; activating transcription factor 2 (GeneID 1386)
  ATF6B; activating transcription factor 6 beta (GeneID 1388)
  CREB3L4; cAMP responsive element binding protein 3 like 4 (GeneID 148327)
  ATF4; activating transcription factor 4 (GeneID 468)
  CREB3L2; cAMP responsive element binding protein 3 like 2 (GeneID 64764)
  CREB3L3; cAMP responsive element binding protein 3 like 3 (GeneID 84699)
  CREB3L1; cAMP responsive element binding protein 3 like 1 (GeneID 90993)
  CREB5; cAMP responsive element binding protein 5 (GeneID 9586)
  POMC; proopiomelanocortin (GeneID 5443)

## Network maps
  CRH-ACTH-cortisol signaling (nt06310)
  Cushing syndrome (nt06360)

## Pathways
  cAMP signaling pathway (hsa04024)

## References
  Kovalovsky D et al. Activation and induction of NUR77/NURR1 in corticotrophs by CRH/cAMP: involvement of calcium, protein kinase A, and MAPK pathways. Mol Endocrinol 16:1638-51 (2002) doi:10.1210/mend.16.7.0863
  Subbannayya T et al. An integrated map of corticotropin-releasing hormone signaling pathway. J Cell Commun Signal 7:295-300 (2013) doi:10.1007/s12079-013-0197-3
